EC 1.16.98.B1: mitochondrial amidoxime reducing component (BRENDA)
Reaction: 2 [Fe(II)-cytochrome b5] + 2 H+ +
Synonyms: B4114_1419, mARC1, mARC2, mitochondrial amidoxime reducing component 2, mitochondrial amidoxime-reducing component 1, Moco sulfurase C-terminal domain protein, MOSC domain-containing protein, MTARC1, MTARC2, YiiM

Protein:
- MTARC1 (Q5VT66), MTARC2 (Q969Z3) (MTARC1 (Q5VT66): isoform mARC1; MTARC2 (Q969Z3): isoform mARC2); Homo sapiens [Kotthaus 2011, Krompholz 2012]

Natural substrates and products:
- 2 [Fe(II)-cytochrome b5] + 2 H+ + Nomega-hydroxy-L-arginine -> 2 [Fe(III)-cytochrome b5] + H2O + L-arginine; Homo sapiens [Kotthaus 2011]

Substrates and products:
- 2 [Fe(II)-cytochrome b5] + 2 H+ + benzamidoxime -> 2 [Fe(III)-cytochrome b5] + H2O + benzamidine; Homo sapiens [Kotthaus 2011, Krompholz 2012]
- 2 [Fe(II)-cytochrome b5] + 2 H+ + N4-hydroxycytidine -> 2 [Fe(III)-cytochrome b5] + H2O + cytidine; Homo sapiens [Krompholz 2012]
- 2 [Fe(II)-cytochrome b5] + 2 H+ + N4-hydroxycytosine -> 2 [Fe(III)-cytochrome b5] + H2O + cytosine; Homo sapiens [Krompholz 2012]
- 2 [Fe(II)-cytochrome b5] + 2 H+ + N6-hydroxyadenine -> 2 [Fe(III)-cytochrome b5] + H2O + adenine; Homo sapiens [Krompholz 2012]
- 2 [Fe(II)-cytochrome b5] + 2 H+ + N6-hydroxyadenosine -> 2 [Fe(III)-cytochrome b5] + H2O + adenosine; Homo sapiens [Krompholz 2012]
- 2 [Fe(II)-cytochrome b5] + 2 H+ + Nomega-hydroxy-Ndelta-methyl-L-arginine -> 2 [Fe(III)-cytochrome b5] + H2O + N-delta-methyl-L-arginine; Homo sapiens [Kotthaus 2011]

KM:
- 0.18 mM for benzamidoxime (pH 6.0, 37°C); Homo sapiens [Kotthaus 2011]
- 0.44 mM for N4-hydroxycytidine (pH 6.0, 37°C); Homo sapiens [Krompholz 2012]
- 0.52 mM for N4-hydroxycytosine (pH 6.0, 37°C); Homo sapiens [Krompholz 2012]
- 0.72 mM for N6-hydroxyadenine (pH 6.0, 37°C); Homo sapiens [Krompholz 2012]
- 0.77 mM for N6-hydroxyadenine (pH 6.0, 37°C); Homo sapiens [Krompholz 2012]
- 0.83 mM for benzamidoxime (pH 6.0, 37°C); Homo sapiens [Kotthaus 2011]
- 0.98 mM for N6-hydroxyadenosine (pH 6.0, 37°C); Homo sapiens [Krompholz 2012]
- 1.5-2 mM for N4-hydroxycytosine (pH 6.0, 37°C); Homo sapiens [Krompholz 2012]
- 5.28 mM for N6-hydroxyadenosine (pH 6.0, 37°C); Homo sapiens [Krompholz 2012]
- 5.65 mM for N4-hydroxycytidine (pH 6.0, 37°C); Homo sapiens [Krompholz 2012]

Specific activity:
- 0.0343 µmol/min/mg (substrate benzamidoxime, pH 6.0, 37°C); Homo sapiens [Kotthaus 2011]
- 0.0396 µmol/min/mg (substrate N4-hydroxycytosine, pH 6.0, 37°C); Homo sapiens [Krompholz 2012]
- 0.0502 µmol/min/mg (substrate N4-hydroxycytidine, pH 6.0, 37°C); Homo sapiens [Krompholz 2012]
- 0.0907 µmol/min/mg (substrate benzamidoxime, pH 6.0, 37°C); Homo sapiens [Kotthaus 2011]
- 0.1031 µmol/min/mg (substrate N4-hydroxycytidine, pH 6.0, 37°C); Homo sapiens [Krompholz 2012]
- 0.105 µmol/min/mg (substrate N6-hydroxyadenosine, pH 6.0, 37°C); Homo sapiens [Krompholz 2012]
- 0.1189 µmol/min/mg (substrate N4-hydroxycytosine, pH 6.0, 37°C); Homo sapiens [Krompholz 2012]
- 0.133 µmol/min/mg (substrate N6-hydroxyadenine, pH 6.0, 37°C); Homo sapiens [Krompholz 2012]
- 0.142 µmol/min/mg (substrate benzamidoxime, pH 6.0, 37°C); Homo sapiens [Krompholz 2012]
- 0.1594 µmol/min/mg (substrate benzamidoxime, pH 6.0, 37°C); Homo sapiens [Krompholz 2012]
- 0.1808 µmol/min/mg (substrate N6-hydroxyadenine, pH 6.0, 37°C); Homo sapiens [Krompholz 2012]
- 0.2202 µmol/min/mg (substrate N6-hydroxyadenosine, pH 6.0, 37°C); Homo sapiens [Krompholz 2012]

Function:
- metabolism (both isoforms mARC1 and mARC2 enhance the rate of reduction of Nomega-hydroxy-L-arginine, in the presence of NADH cytochrome b5 reductase and cytochrome b5, by more than 500fold); Homo sapiens [Kotthaus 2011]
- metabolism (both mARC isoforms are able to reduce N-hydroxylated base analogues, with mARC1 representing the more efficient isoform); Homo sapiens [Krompholz 2012]

Localisation:
- mitochondrion; Homo sapiens [Krompholz 2012]

Source tissue:
- activity is found in all tested tissues with the highest detectable conversion rates in liver, kidney, thyroid, and pancreas; Homo sapiens [Krompholz 2012]
- kidney; Homo sapiens [Krompholz 2012]
- liver; Homo sapiens [Krompholz 2012]
- pancreas; Homo sapiens [Krompholz 2012]
- thyroid gland; Homo sapiens [Krompholz 2012]

References:
[Kotthaus 2011] Kotthaus, J.; Wahl, B.; Havemeyer, A.; Kotthaus, J.; Schade, D.; Garbe-Schönberg, D.; Mendel, R.; Bittner, F.; Clement, B. Reduction of N(omega)-hydroxy-L-arginine by the mitochondrial amidoxime reducing component (mARC) (2011), Biochem. J., 433, 383-391 .
[Krompholz 2012] Krompholz, N.; Krischkowski, C.; Reichmann, D.; Garbe-Schönberg, D.; Mendel, R.R.; Bittner, F.; Clement, B.; Havemeyer, A. The mitochondrial amidoxime reducing component (mARC) is involved in detoxification of N-hydroxylated base analogues (2012), Chem. Res. Toxicol., 25, 2443-2450 .